Pathway: peptidoglycan biosynthesis
Organism: Listeria monocytogenes serotype 4b (strain CLIP80459)

Class: Cell wall biogenesis

Member: Phospho-N-acetylmuramoyl-pentapeptide-transferase, gene mraY (Lm4b_02058), UniProt C1KWZ0, EC 2.7.8.13
  UDP-N-acetyl-alpha-D-muramoyl-L-alanyl-gamma-D-glutamyl-meso-2,6-diaminopimeloyl-D-alanyl-D-alanine + di-trans,octa-cis-undecaprenyl phosphate = di-trans,octa-cis-undecaprenyl diphospho-N-acetyl-alpha-D-muramoyl-L-alanyl-D-glutamyl-meso-2,6-diaminopimeloyl-D-alanyl-D-alanine + UMP [RHEA:28386]
  Cofactors: Mg(2+)
  Location: Cell membrane; Multi-pass membrane protein
  Function: Catalyzes the initial step of the lipid cycle reactions in the biosynthesis of the cell wall peptidoglycan: transfers peptidoglycan precursor phospho-MurNAc-pentapeptide from UDP-MurNAc-pentapeptide onto the lipid carrier undecaprenyl phosphate, yielding undecaprenyl-pyrophosphoryl-MurNAc-pentapeptide, known as lipid I.
  Evidence for the pathway: by sequence model
Member: UDP-N-acetylenolpyruvoylglucosamine reductase, gene murB (Lm4b_01429), UniProt C1L2X6, EC 1.3.1.98
  UDP-N-acetyl-alpha-D-muramate + NADP(+) = UDP-N-acetyl-3-O-(1-carboxyvinyl)-alpha-D-glucosamine + NADPH + H(+) [RHEA:12248]
  Cofactors: FAD
  Location: Cytoplasm
  Function: Cell wall formation.
  Evidence for the pathway: by sequence model
Member: UDP-N-acetylmuramate--L-alanine ligase, gene murC (Lm4b_01616), UniProt C1KVQ2, EC 6.3.2.8
  UDP-N-acetyl-alpha-D-muramate + L-alanine + ATP = UDP-N-acetyl-alpha-D-muramoyl-L-alanine + ADP + phosphate + H(+) [RHEA:23372]
  Location: Cytoplasm
  Function: Cell wall formation.
  Evidence for the pathway: by sequence model
Member: UDP-N-acetylglucosamine--N-acetylmuramyl-(pentapeptide) pyrophosphoryl-undecaprenol N-acetylglucosamine transferase, gene murG (Lm4b_02056), UniProt C1KWY8, EC 2.4.1.227
  di-trans,octa-cis-undecaprenyl diphospho-N-acetyl-alpha-D-muramoyl-L-alanyl-D-glutamyl-meso-2,6-diaminopimeloyl-D-alanyl-D-alanine + UDP-N-acetyl-alpha-D-glucosamine = di-trans,octa-cis-undecaprenyl diphospho-[N-acetyl-alpha-D-glucosaminyl-(1->4)]-N-acetyl-alpha-D-muramoyl-L-alanyl-D-glutamyl-meso-2,6-diaminopimeloyl-D-alanyl-D-alanine + UDP + H(+) [RHEA:31227]
  Location: Cell membrane; Peripheral membrane protein; Cytoplasmic side
  Evidence for the pathway: by sequence model
Member: Glutamate racemase, gene murI (Lm4b_01242), UniProt C1L2E2, EC 5.1.1.3
  L-glutamate = D-glutamate [RHEA:12813]
  Function: Provides the (R)-glutamate required for cell wall biosynthesis.
  Evidence for the pathway: by sequence model
